Reaction catalysed:
- 4-hydroxybenzoate + NADH + O2 + H(+) = 3,4-dihydroxybenzoate + NAD(+) + H2O
- 4-hydroxybenzoate + NADPH + O2 + H(+) = 3,4-dihydroxybenzoate + NADP(+) + H2O
Rhea reactions: 4-hydroxybenzoate + NADH + O2 + H(+) = 3,4-dihydroxybenzoate + NAD(+) + H2O (RHEA:19473); 4-hydroxybenzoate + NADPH + O2 + H(+) = 3,4-dihydroxybenzoate + NADP(+) + H2O (RHEA:19477)
Cofactors recorded on its proteins: FAD (3)

Swiss-Prot proteins (3 in 3 organisms):
- Aspergillus nidulans (strain FGSC A4 / ATCC 38163 / CBS 112.46 / NRRL 194 / M139) (Emericella nidulans): ANIA_10952 (C8VBV0)
- Aspergillus niger (strain ATCC MYA-4892 / CBS 513.88 / FGSC A1513): phhA (A2QGH7)
- Paenibacillus sp: praI (C4TP09)

This is EC 1.14.13.33, 4-hydroxybenzoate 3-monooxygenase [NAD(P)H].
Other names: 4-hydroxybenzoate 3-hydroxylase
Class: Oxidoreductases (EC 1.-.-.-) > Acting on paired donors, with incorporation or reduction of molecular oxygen. The oxygen incorporated need not be derived from O2 (EC 1.14.-.-) > With NADH or NADPH as one donor, and incorporation of one atom of oxygen (EC 1.14.13.-)
Comments:
- The enzyme from Corynebacterium cyclohexanicum is highly specific for 4-hydroxybenzoate, but uses NADH and NADPH at approximately equal rates (cf. EC 1.14.13.2).
- It is less specific for NADPH than EC 1.14.13.2.
